PCBP1-AS1 (Homo sapiens): relations recorded in Comparative Toxicogenomics Database

PCBP1-AS1 is affected by benzo[a]pyrene [PMID 26238291]; bisphenol A [PMID 31601247]; leflunomide [PMID 28988120]; sodium arsenite [PMID 29301061]; sodium dodecyl sulfate [PMID 31734321].